RHEA:40371: polymannosyl GlcNAc-diphospho-ditrans,octacis-undecaprenol kinase

Enzyme classification: EC 2.7.1.181, polymannosyl GlcNAc-diphospho-ditrans,octacis-undecaprenol kinase
Equation: alpha-D-Man-(1->2)-alpha-D-Man-(1->2)-[alpha-D-Man-(1->3)-alpha-D-Man-(1->3)-alpha-D-Man-(1->2)-alpha-D-Man-(1->2)](n)-alpha-D-Man-(1->3)-alpha-D-Man-(1->3)-alpha-D-Man-(1->3)-alpha-D-GlcNAc-di-trans,octa-cis-undecaprenyl diphosphate + ATP = 3-O-phospho-alpha-D-Man-(1->2)-alpha-D-Man-(1->2)-[alpha-D-Man-(1->3)-alpha-D-Man-(1->3)-alpha-D-Man-(1->2)-alpha-D-Man-(1->2)](n)-alpha-D-Man-(1->3)-alpha-D-Man-(1->3)-alpha-D-Man-(1->3)-alpha-D-GlcNAc-di-trans,octa-cis-undecaprenyl diphosphate + ADP + H(+)
Left side:
- alpha-D-Man-(1->2)-alpha-D-Man-(1->2)-[alpha-D-Man-(1->3)-alpha-D-Man-(1->3)-alpha-D-Man-(1->2)-alpha-D-Man-(1->2)](n)-alpha-D-Man-(1->3)-alpha-D-Man-(1->3)-alpha-D-Man-(1->3)-alpha-D-GlcNAc-di-trans,octa-cis-undecaprenyl diphosphate: POLYMER:9558; formula C93H153NO37P2(C24H40O20)n, charge (-2)(0)n; polymer of CHEBI:74010
- ATP [ATP(4−)]: CHEBI:30616; formula C10H12N5O13P3, charge -4; SMILES Nc1ncnc2c1ncn2[C@@H]1O[C@H](COP(=O)([O-])OP(=O)([O-])OP(=O)([O-])[O-])[C@@H](O)[C@H]1O
Right side:
- 3-O-phospho-alpha-D-Man-(1->2)-alpha-D-Man-(1->2)-[alpha-D-Man-(1->3)-alpha-D-Man-(1->3)-alpha-D-Man-(1->2)-alpha-D-Man-(1->2)](n)-alpha-D-Man-(1->3)-alpha-D-Man-(1->3)-alpha-D-Man-(1->3)-alpha-D-GlcNAc-di-trans,octa-cis-undecaprenyl diphosphate: POLYMER:9559; formula C93H152NO40P3(C24H40O20)n, charge (-4)(0)n; polymer of CHEBI:74008
- ADP [ADP(3−)]: CHEBI:456216; formula C10H12N5O10P2, charge -3; SMILES Nc1ncnc2c1ncn2[C@@H]1O[C@H](COP(=O)([O-])OP(=O)([O-])[O-])[C@@H](O)[C@H]1O
- H(+) [hydron]: CHEBI:15378; formula H, charge 1; SMILES [H+]
Status: approved, chemically balanced.
Cross-references: MetaCyc RXN-14706; KEGG R10657

Enzymes curated in Swiss-Prot (2 proteins, 1 organisms):
- Escherichia coli: wbdD, O-antigen chain terminator bifunctional methyltransferase/kinase WbdD (J7I4B7; experimental; PMID:21990359); wbdD, O-antigen chain terminator bifunctional methyltransferase/kinase WbdD (Q47592; by similarity)

Literature: PMID:19734145, PMID:21990359, PMID:15184370
